Ketorolac Tromethamine
Rattus norvegicus, Comparative Toxicogenomics Database, MeSH D020911

Ketorolac Tromethamine results in increased activity of protein:
- Cat, Gsr, Maoa (PMID 37348669)

Ketorolac Tromethamine results in decreased activity of protein:
- Gpx1, Sod1, Sod2 (PMID 37348669)

Ketorolac Tromethamine results in increased localization of protein:
- Mtnr1a (PMID 37348669)

Interactions in context:
- Ketorolac Tromethamine results in decreased localization of and results in decreased activity of AANAT protein (PMID 37348669)
- Melatonin inhibits the reaction [Ketorolac Tromethamine results in increased activity of CAT protein] (PMID 37348669)
- Melatonin inhibits the reaction [Ketorolac Tromethamine results in increased activity of MAOA protein] (PMID 37348669)

Effects on cell and tissue processes:
- Ketorolac Tromethamine results in decreased cell redox homeostasis, in Stomach (PMID 37348669)
- Ketorolac Tromethamine results in decreased melatonin biosynthetic process, in Stomach (PMID 37348669)
- [Ketorolac Tromethamine results in decreased melatonin biosynthetic process] which results in increased localization of MTNR1A protein, in Stomach (PMID 37348669)
- Ketorolac Tromethamine results in increased positive regulation of lipid catabolic process, in Stomach (PMID 37348669)
- Ketorolac Tromethamine results in increased positive regulation of protein oxidation, in Stomach (PMID 37348669)
- Ketorolac Tromethamine results in increased positive regulation of reactive oxygen species biosynthetic process, in Stomach (PMID 37348669)
- Melatonin inhibits the reaction [Ketorolac Tromethamine results in increased positive regulation of reactive oxygen species biosynthetic process], in Stomach (PMID 37348669)
- Ketorolac Tromethamine results in increased serotonin catabolic process, in Stomach (PMID 37348669)
- Melatonin inhibits the reaction [Ketorolac Tromethamine results in increased serotonin catabolic process], in Stomach (PMID 37348669)
